Cenpv (MGI:MGI:1920389)
GO-CAM causal activity model. Organism: Mus musculus.

Annotated activities:
- Cenpv acts causally upstream of or within ameboidal-type cell migration [GO_REF:0000008]
- Cenpv has no recorded molecular function [GO_REF:0000015]
Other statements:
- Cenpv (located in microtubule cytoskeleton) [GO_REF:0000008]
- Cenpv (located in nucleus) [GO_REF:0000008]